MSmB (cpd26567) in ModelSEED biochemistry

formula C27H40N4O14S, charge 0, mass 676.0; SMILES CC(=O)N[C@@H](CSCc1c(C)c(=O)n2c(=O)c(C)c(C)n12)C(=O)N[C@H]1[C@@H](O[C@@H]2[C@H](O)[C@H](O)[C@@H](O)[C@H](O)[C@H]2O)O[C@H](CO)[C@@H](O)[C@@H]1O; InChIKey DUKFQTJTBSIGQL-JHRDNDSMSA-N

Synonyms: mycothiol-bimane conjugate

MetaCyc CPD1G-130

Formed in:
- Mycothiol + mBBr <=> H+ + HBr + MSmB (rxn26531)
Consumed in:
- H2O + MSmB <=> H+ + 1-O-(2-Amino-2-deoxy-alpha-D-glucopyranosyl)-1D-myo-inositol + AcCySR (rxn26582, EC 3.5.1.115)